Organism: Oceanospirillales/Alteromonadales
Source: RegPrecise 3
Regulator type: Transcription factor
Regulation mode: repressor
Genomes: Marinobacter aqueolei (2 genes); Saccharophagus degradans 2-40 (6 genes); Oceanobacter sp. RED65 (1 genes); Oceanospirillum sp. MED92 (9 genes); Marinobacter sp. ELB17 (5 genes); Chromohalobacter salexigens DSM 3043 (6 genes); Reinekea sp. MED297 (7 genes); Hahella chejuensis KCTC 2396 (16 genes); Teredinibacter turnerae T7901 (6 genes); Alcanivorax borkumensis SK2 (12 genes); Marinomonas sp. MWYL1 (7 genes); Cellvibrio japonicus Ueda107 (5 genes)
Most common sites: ATATTGTTATATTATAACGTTTC, AAAATGTTATAACATATCAAATA, GTTATGTTATCATATAACACTTT, ATAATGATATCATATATCATATC, AAAGTGTTATATGATAACATAAC, CAAAAGATATAATATATCATATC

Regulated gene orthologs, most conserved first:
- znuA (Zinc ABC transporter, periplasmic-binding protein ZnuA): 9 of 12 genomes (Maqu_1892, Sde_0060, MED92_05848, MELB17_12891, Csal_0188, MED297_11280, HCH_02413, TERTU_0054, CJA_3480)
- znuC (Zinc ABC transporter, ATP-binding protein ZnuC): 9 of 12 genomes (Sde_0058, MED92_05838, MELB17_12886, Csal_0189, MED297_11285, HCH_00536, TERTU_0052, Mmwyl1_0293, CJA_3483)
- znuB (Zinc ABC transporter, inner membrane permease protein ZnuB): 9 of 12 genomes (Sde_0057, MED92_05833, MELB17_12881, Csal_0190, MED297_11290, HCH_00535, TERTU_0051, Mmwyl1_0294, CJA_3484)
- yciC (Putative metal chaperone, GTPase of COG0523 family): 8 of 12 genomes (Sde_1980, Csal_0192, MED297_11295, HCH_02800, TERTU_2263, ABO_1679, Mmwyl1_1446, CJA_3465)
- PF08856 (hypothetical protein): 7 of 12 genomes (Sde_1979, RED65_11939, MED92_08311, MED297_11300, TERTU_2264, ABO_1678, Mmwyl1_0929)
- zur (Zinc uptake regulation protein ZUR): 7 of 12 genomes (Sde_0059, MED92_05843, MED297_11305, HCH_00537, TERTU_0053, Mmwyl1_0292, CJA_3482)
- zbp (Predicted zinc-binding protein): 5 of 12 genomes (Maqu_3429, MED92_15318, MELB17_02870, HCH_00656, ABO_1675)
- pyrC2 (Dihydroorotase (EC 3.5.2.3)): 3 of 12 genomes (MED92_02993, HCH_01704, ABO_1683)
- zur2 (Zinc uptake regulation protein paralog): 3 of 12 genomes (MED297_00400, HCH_01703, ABO_1677)
- can (Carbonic anhydrase (EC 4.2.1.1)): 2 of 12 genomes (MED92_02988, ABO_1682)
- folE2 (GTP cyclohydrolase I (EC 3.5.4.16) type 2): 2 of 12 genomes (Csal_0191, HCH_01706)
- dksA2 (C4-type zinc finger protein, DksA/TraR family): 2 of 12 genomes (HCH_01707, ABO_1680)
- zinT (Candidate zinc-binding lipoprotein ZinT): 1 of 12 genomes (Csal_0187)
- hisI2 (Phosphoribosyl-AMP cyclohydrolase (EC 3.5.4.19)): 1 of 12 genomes (HCH_10001)
- omr (Zinc-regulated TonB-dependent outer membrane receptor): 1 of 12 genomes (HCH_02944)
- znuA2 (Zinc ABC transporter, periplasmic-binding protein ZnuA): 1 of 12 genomes (HCH_02945)
- znuB2 (Zinc ABC transporter, inner membrane permease protein ZnuB): 1 of 12 genomes (HCH_02946)

Regulog: Zur - Oceanospirillales/Alteromonadales
Biological process: Zinc homeostasis
Effector: Zinc ion, (Zn2+)
Regulator family: FUR
